Trenbolone Acetate
Oncorhynchus mykiss, Comparative Toxicogenomics Database, MeSH D014204

Trenbolone Acetate results in increased expression of mRNA:
- AR, FADS2, HP (PMID 16488489)

Trenbolone Acetate results in decreased expression of mRNA:
- GAPDH, RPL38 (PMID 16488489)

Trenbolone Acetate results in increased activity of protein:
- ESR1 (PMID 11331656)
